FZR1
Type: protein
Organism: Homo sapiens
Identifier: Q9UM11
Protein name: Fizzy-related protein homolog

Targets:
- FZR1 up-regulates the activity of APC-c (complex) by binding. PMID 12023018, PMID 16896351, PMID 23287467
- FZR1 up-regulates the activity of UBE2S by binding. PMID 19822757
- FZR1 destabilizes ANLN by binding. PMID 16040610
- FZR1 destabilizes AURKA by binding. PMID 12023018
- FZR1 destabilizes DTYMK by binding. PMID 16103219
- FZR1 destabilizes MOAP1 by binding. PMID 22529100
- FZR1 destabilizes PFKFB3 by binding. PMID 20080744
- FZR1 destabilizes REV1 by binding. PMID 23287467
- FZR1 destabilizes SKIL by binding. PMID 11741538
- FZR1 destabilizes TK1 by binding. PMID 14701726
- FZR1 destabilizes CDC25A by ubiquitination. PMID 12234927
- FZR1 down-regulates the quantity of DNM1L by ubiquitination. PMID 21325626